aldoxime degradation in Acinetobacter baylyi ADP1
Subsystem of OptFlux repository model iAbaylyiV4, a genome-scale metabolic model of Acinetobacter baylyi ADP1. It holds 1 reaction and 2 genes.
The model file names no subsystems; reactions are grouped by the subsystem or pathway that their identifiers have in BiGG, VMH, KEGG or MetaCyc, so a group may be only a fragment of its pathway.

reaction | equation | compartment | EC | gene rule | PMID
NICOTINAMID-RXN: nicotinamidase | niacinamide + h2o → nh4+ + niacine | cytosol | - | pncA [ACIAD3584] or ACIAD_RS07425 [ACIAD1618] | -

Genes: pncA, ACIAD_RS07425